MNXR205455: reaction in the MetaNetX namespace

Reaction: (S)-carnitine (MNXM1105736) [side 1] + Tricosanoylcarnitine (MNXM1505101) [side 2] = (S)-carnitine (MNXM1105736) [side 2] + Tricosanoylcarnitine (MNXM1505101) [side 1]
Mass and charge balanced. Transport between compartments.
Compounds:
- (S)-carnitine (MNXM1105736; chebi:11060), C7H15NO3, charge 0, SMILES C[N+](C)(C)C[C@@H](O)CC(=O)[O-]
- Tricosanoylcarnitine (MNXM1505101; hmdb:HMDB0241625), C30H59NO4, charge 0, SMILES CCCCCCCCCCCCCCCCCCCCCCC(=O)OC(CC(=O)[O-])C[N+](C)(C)C

The same reaction in each source database:
- VMH HMR_2907: L-Carnitine [cytosol] + Tricosanoylcarnitine [endoplasmic reticulum] => L-Carnitine [endoplasmic reticulum] + Tricosanoylcarnitine [cytosol]
